# Antifolate resistance
KEGG reference pathway map01523
Class: Human Diseases > Drug resistance: antineoplastic

Since the 1940s, antifolates have played a pivotal role in drug treatment of malignant, microbial, parasitic and chronic inflammatory diseases. The molecular basis of the anti-proliferative activity of antifolates relies on inhibition of key enzymes in folate metabolism, which results in disruption of purine and thymidylate biosynthesis, inhibition of DNA replication and cell death. The anti-inflammatory properties of antifolate have been most strongly related to its ability to block the release of pro-inflammatory cytokines such as tumour necrosis factor (TNF)-alpha or interleukin (IL)-1beta. Cells may develop resistance to an antifolate drug by virtue of impaired drug transport into cells, augmented drug export, impaired activation of antifolates through polyglutamylation, augmented hydrolysis of antifolate polyglutamates, increased expression and mutation of target enzymes, and the augmentation of cellular tetrahydrofolate-cofactor pools in cells.

## Interactions and regulation
* BGC 945 inhibits thyA.
* Plevitrexed (INN) inhibits thyA.
* Talotrexin ammonium (USAN) inhibits DHFR.
* Trimetrexate (USAN/INN) inhibits DHFR.
* IKBKA/IKBKB/IKBKG indirectly activates NFKB1/RELA.
* NFKB1/RELA induces expression of TNF, IL1B and IL6.

## Orthologs on the map
* dihydrofolate reductase (DHFR, folA, K00287) [EC 1.5.1.3]
* 5-methyltetrahydrofolate--homocysteine methyltransferase (metH, MTR, K00548) [EC 2.1.1.13]
* thymidylate synthase (thyA, TYMS, K00560) [EC 2.1.1.45]
* glycine hydroxymethyltransferase (glyA, SHMT, K00600) [EC 2.1.2.1]
* phosphoribosylaminoimidazolecarboxamide formyltransferase / IMP cyclohydrolase (purH, K00602) [EC 2.1.2.3, 3.5.4.10]
* gamma-glutamyl hydrolase (GGH, K01307) [EC 3.4.19.9]
* folylpolyglutamate synthase (FPGS, K01930) [EC 6.3.2.17]
* nuclear factor NF-kappa-B p105 subunit (NFKB1, K02580)
* tumor necrosis factor superfamily, member 2 (TNF, TNFA, K03156)
* inhibitor of nuclear factor kappa-B kinase subunit alpha (IKBKA, IKKA, K04467) [EC 2.7.11.10]
* interleukin 1 beta (IL1B, K04519)
* transcription factor p65 (RELA, K04735)
* interleukin 6 (IL6, K05405)
* ATP-binding cassette, subfamily C (CFTR/MRP), member 1 (ABCC1, K05665) [EC 7.6.2.3]
* ATP-binding cassette, subfamily C (CFTR/MRP), member 2 (ABCC2, K05666)
* ATP-binding cassette, subfamily C (CFTR/MRP), member 3 (ABCC3, K05667)
* ATP-binding cassette, subfamily C (CFTR/MRP), member 5 (ABCC5, K05668)
* ATP-binding cassette, subfamily C (CFTR/MRP), member 4 (ABCC4, K05673)
* ATP-binding cassette, subfamily G (WHITE), member 2 (ABCG2, CD338, K05681)
* inhibitor of nuclear factor kappa-B kinase subunit beta (IKBKB, IKKB, K07209) [EC 2.7.11.10]
* inhibitor of nuclear factor kappa-B kinase subunit gamma (IKBKG, IKKG, K07210)
* phosphoribosylamine--glycine ligase / phosphoribosylglycinamide formyltransferase / phosphoribosylformylglycinamidine cyclo-ligase (GART, K11787) [EC 6.3.4.13, 2.1.2.2, 6.3.3.1]
* folate receptor (FOLR, K13649)
* solute carrier family 19 (folate transporter), member 1 (SLC19A1, RFC1, K14609)
* MFS transporter, PCFT/HCP family, solute carrier family 46 (folate transporter), member 1 (SLC46A1, K14613)
* methylenetetrahydrofolate reductase (NADPH) (MTHFR, K25004) [EC 1.5.1.53]

## Compounds
* AMP (C00020)
* L-Methionine (C00073)
* Tetrahydrofolate (C00101)
* 5-Phospho-alpha-D-ribose 1-diphosphate (C00119)
* IMP (C00130)
* 5,10-Methylenetetrahydrofolate (C00143)
* GMP (C00144)
* L-Homocysteine (C00155)
* 10-Formyltetrahydrofolate (C00234)
* dTMP (C00364)
* dUMP (C00365)
* Dihydrofolate (C00415)
* 5-Methyltetrahydrofolate (C00440)
* Folate (C00504)
* GW1843 (C11374)
* BGC 945 (C21279)
* AG 2034 (C21280)

## Related pathways
* Purine metabolism (map00230)
* One carbon pool by folate (map00670)
* NF-kappa B signaling pathway (map04064)
* Endocytosis (map04144)

## References
* Gonen N and Assaraf YG. Antifolates in cancer therapy: structure, activity and mechanisms of drug resistance. Drug Resist Updat 15:183-210 (2012) doi:10.1016/j.drup.2012.07.002
* Assaraf YG. Molecular basis of antifolate resistance. Cancer Metastasis Rev 26:153-81 (2007) doi:10.1007/s10555-007-9049-z
* Municio C et al. Methotrexate selectively targets human proinflammatory macrophages through a thymidylate synthase/p53 axis. Ann Rheum Dis 75:2157-2165 (2016) doi:10.1136/annrheumdis-2015-208736
* Wilson PM et al. Standing the test of time: targeting thymidylate biosynthesis in cancer therapy. Nat Rev Clin Oncol 11:282-98 (2014) doi:10.1038/nrclinonc.2014.51
* Fotoohi AK and Albertioni F. Mechanisms of antifolate resistance and methotrexate efficacy in leukemia cells. Leuk Lymphoma 49:410-26 (2008) doi:10.1080/10428190701824569
* van der Heijden JW et al. Drug Insight: resistance to methotrexate and other disease-modifying antirheumatic drugs--from bench to bedside. Nat Clin Pract Rheumatol 3:26-34 (2007) doi:10.1038/ncprheum0380
* Assaraf YG. The role of multidrug resistance efflux transporters in antifolate resistance and folate homeostasis. Drug Resist Updat 9:227-46 (2006) doi:10.1016/j.drup.2006.09.001
* Mauritz R. Determinants of antifolate and 5-fluorouracil efficacy Biochemistry
* del-Campo LS et al. Cellular and molecular mechanisms of methotrexate resistance in melanoma Intech doi:10.5772/52414
* Walling J. From methotrexate to pemetrexed and beyond. A review of the pharmacodynamic and clinical properties of antifolates. Invest New Drugs 24:37-77 (2006) doi:10.1007/s10637-005-4541-1
* Desmoulin SK et al. The human proton-coupled folate transporter: Biology and therapeutic applications to cancer. Cancer Biol Ther 13:1355-73 (2012) doi:10.4161/cbt.22020
* Cheok MH and Evans WE. Acute lymphoblastic leukaemia: a model for the pharmacogenomics of cancer therapy. Nat Rev Cancer 6:117-29 (2006) doi:10.1038/nrc1800
* van der Heijden JW et al. Methotrexate analogues display enhanced inhibition of TNF-alpha production in whole blood from RA patients. Scand J Rheumatol 43:9-16 (2014) doi:10.3109/03009742.2013.797490
* Gorlick R et al. Intrinsic and acquired resistance to methotrexate in acute leukemia. N Engl J Med 335:1041-8 (1996) PMID:8793930
* Adjei AA. Pharmacology and mechanism of action of pemetrexed. Clin Lung Cancer 5 Suppl 2:S51-5 (2004) doi:10.3816/CLC.2004.s.003
* Zhao R and Goldman ID. Resistance to antifolates. Oncogene 22:7431-57 (2003) doi:10.1038/sj.onc.1206946
* Mikkelsen TS et al. PharmGKB summary: methotrexate pathway. Pharmacogenet Genomics 21:679-86 (2011) doi:10.1097/FPC.0b013e328343dd93
* Blits M et al. Methotrexate normalizes up-regulated folate pathway genes in rheumatoid arthritis. Arthritis Rheum 65:2791-802 (2013) doi:10.1002/art.38094
* Majumdar S and Aggarwal BB. Methotrexate suppresses NF-kappaB activation through inhibition of IkappaBalpha phosphorylation and degradation. J Immunol 167:2911-20 (2001) doi:10.4049/jimmunol.167.5.2911
* PubMed ids linked to this entry: 11509639, 14576850, 15117425, 16380836, 16491071, 17092765, 17203006, 17333344, 18297517, 21317831, 22921318, 22954694, 23897011, 23987246, 24732946, 26920997, 8793930
